S-methyl-5'-thioadenosine phosphorylase (MTAP, UniProt Q13126)

Organism: Homo sapiens
EC: 2.4.2.28
Copies in the complex: 3

Reactions catalysed
5'-Methylthioadenosine + Phosphate => 5-Methylthioribose 1-phosphate + L-Methionine

Function
Catalyzes the reversible phosphorylation of S-methyl-5'-thioadenosine (MTA) to adenine and 5-methylthioribose-1-phosphate. Involved in the breakdown of MTA, a major by-product of polyamine biosynthesis. Responsible for the first step in the methionine salvage pathway after MTA has been generated from S-adenosylmethionine. Has broad substrate specificity with 6-aminopurine nucleosides as preferred substrates.